Razuprotafib (USAN)
KEGG drug D11540

Properties
Formula: C26H26N4O6S3
Exact mass: 586.1014
Mol weight: 586.7028

Efficacy
Angiopoietin modulator, TIE2 receptor agonist

Targets
TEK (TIE2, CD202)

Pathways of the targets
MAPK signaling pathway (hsa04010)
HIF-1 signaling pathway (hsa04066)
PI3K-Akt signaling pathway (hsa04151)

Classification
Target-based classification of drugs > Protein kinases > Receptor tyrosine kinases (RTK) > TIE family > TEK (TIE2, CD202)

Comment
Treatment of diabetic eye disease and other complications of diabetes and glaucoma

Cross-references
CAS: 1008510-37-9
PubChem: 384585516
